Reaction: Unknown + NADPH = NADP(+) + 11-dehydrocorticosterone
Not balanced or not checked.
Compounds:
- Unknown (MNXM1104963; sabiorkM:7)
- NADPH (MNXM738702; chebi:57783), C21H26N7O17P3, charge -4, SMILES NC(=O)C1=CN([C@@H]2O[C@H](COP(=O)([O-])OP(=O)([O-])OC[C@H]3O[C@@H](N4C=NC5=C4N=CN=C5N)[C@H](OP(=O)([O-])[O-])[C@@H]3O)[C@@H](O)[C@H]2O)C=CC1
- NADP(+) (MNXM5; chebi:58349), C21H25N7O17P3, charge -3, SMILES NC(=O)C1=CC=C[N+]([C@@H]2O[C@H](COP(=O)([O-])OP(=O)([O-])OC[C@H]3O[C@@H](N4C=NC5=C4N=CN=C5N)[C@H](OP(=O)([O-])[O-])[C@@H]3O)[C@@H](O)[C@H]2O)=C1
- 11-dehydrocorticosterone (MNXM733370; chebi:78600), C21H28O4, charge 0, SMILES C[C@]12CC(=O)[C@H]3[C@@H](CCC4=CC(=O)CC[C@@]43C)[C@@H]1CC[C@@H]2C(=O)CO

The same reaction in each source database:
- SABIO-RK: NADP+ + 11-Dehydrocorticosterone = Unknown + H+ + NADPH

Names: 11beta-hydroxysteroid dehydrogenase
EC numbers: 1.1.1.146 (11beta-hydroxysteroid dehydrogenase)
Source identifiers: SABIO-RK 13529
MetaNetX MNXR132108
